ING4: pathway-derived functional interactions
Reactome functional interaction network. Organism: Homo sapiens.

- ING4 acts on [catalysis] H3C1.
- ING4 is acted on by [expression control] EGR1, ELF1, ELK4, GABPA, JUND, SIX5, SRF, YY1.
- ING4 is functionally linked, without direction, to [same complex] JADE1, KAT7, MEAF6.